MNXR142910: Ala L gly exchange

Reaction: L alanylglycine [side 1] = L alanylglycine [side 2]
Mass and charge balanced. Transport between compartments.
Compounds:
- L alanylglycine (MNXM1368449; biggM:L_alagly)

The same reaction in each source database:
- BiGG EX_L_alagly_e (Ala L gly exchange): L alanylglycine C5H10N2O3 [model boundary] = L alanylglycine C5H10N2O3 [extracellular]
